MNXR146870: reaction in the MetaNetX namespace

Reaction: Protein = L-Alanyl-tRNA
Not balanced or not checked.
Compounds:
- Protein (MNXM733321; keggC:C00017), C4H6N2O3*2, charge 0, SMILES [*][C@H](N)C(=O)N[C@@H]([*])C(=O)O
- L-Alanyl-tRNA (MNXM741304; keggC:C00886), C18H30NO17P2*3, charge 0, SMILES [*][C@@H]1O[C@H](COP(=O)(O)O[C@H]2[C@@H](O)[C@H]([*])O[C@@H]2COP(=O)(O)O[C@H]2[C@@H](O)[C@H]([*])O[C@@H]2CO)[C@@H](OC(=O)[C@H](C)N)[C@H]1O

The same reaction in each source database:
- KEGG R00165: Protein <=> L-Alanyl-tRNA
